# mannose-1-phosphate guanylyltransferase (mannose-1-phosphate guanylyltransferase 1, CYT1, UniProt O22287)

Organism: Arabidopsis thaliana
EC: 2.7.7.13

## Function
Mannose-1-phosphate guanylyltransferase is a enzyme in the cytosol that uses GTP to catalyze the conversion of D-mannose 1-phosphate into GDP-mannose. In Arabidopsis thaliana, it is encoded by 3 genes (CYT1, At3g55590, At4g30570).

## Reactions catalysed
Guanosine triphosphate + D-Mannose 1-phosphate => Guanosine diphosphate mannose + Pyrophosphate